Pathway figure: Critical metabolic pathways and genes cooperate for epoxy fatty acid-enriched oil production in developing seeds of Vernonia galamensis, an industrial oleaginous plant
Paper: Critical metabolic pathways and genes cooperate for epoxy fatty acid-enriched oil production in developing seeds of Vernonia galamensis, an industrial oleaginous plant. Yan Sun, et al. Biotechnol Biofuels Bioprod. 2022;15:21. PMC8881847, F4

Caption: Proposed fatty acid and TAG biosynthetic pathways in V. galamensis seeds. The reconstructed pathway included the fatty acids de novo biosynthesis, fatty acid modification, triacylglycerol (TAG) assembly and storage process. The heatmap showed the FPKM value of each unigene in the initial, fast and final oil accumulation stages. Abbreviations are listed in Additional file
